Regulator: ERF (ETS2 repressor factor)
Species: Homo sapiens
Database: CollecTRI2
Regulator class: DNA-binding transcription factor
Content: signed links from curated resources and from text mining of abstracts (ExTRI2); counts in brackets are statements of an increase or a decrease

Activated targets (7):
- GATA1 (GATA binding protein 1): ExTRI2; PMID 12894589
- GATA3 (GATA binding protein 3): ExTRI2; PMID 35258130
- GYPA (glycophorin A (MNS blood group)): ExTRI2; PMID 12894589
- SERPINE1 (serpin family E member 1): ExTRI2 (3 up, 0 down); PMID 24905330, 9765209
- SOCS1 (suppressor of cytokine signaling 1): ExTRI2; PMID 35258130
- TFRC (transferrin receptor): ExTRI2; PMID 12894589
- ZBTB7B (zinc finger and BTB domain containing 7B): ExTRI2; PMID 35258130

Repressed targets (17):
- MAPK1 (mitogen-activated protein kinase 1): ExTRI2; PMID 16799155
- AR (androgen receptor): ExTRI2; PMID 28614298
- PRL (prolactin): ExTRI2, TRRUST, GEREDB (0 up, 10 down); PMID 9822660, 12121979
- IL4 (interleukin 4): ExTRI2; PMID 35258130
- SEMA7A (semaphorin 7A (JohnMiltonHagen blood group)): ExTRI2; PMID 22875994
- CDK1 (cyclin dependent kinase 1): ExTRI2, GEREDB, NTNU Curated (0 up, 3 down); PMID 17525531
- CYP21A2 (cytochrome P450 family 21 subfamily A member 2): ExTRI2; PMID 33972395
- CYP26B1 (cytochrome P450 family 26 subfamily B member 1): ExTRI2; PMID 33972395
- HBG1 (hemoglobin subunit gamma 1): ExTRI2 (2 up, 3 down); PMID 33735615, 38218889
- DNMT3B (DNA methyltransferase 3 beta): ExTRI2; PMID 34597136
- MYC (MYC proto-oncogene, bHLH transcription factor): ExTRI2, GEREDB, NTNU Curated (0 up, 2 down); PMID 17525531, 17699159
- ETV1 (ETS variant transcription factor 1): ExTRI2 (0 up, 2 down); PMID 36383412
- FGF2 (fibroblast growth factor 2): ExTRI2 (0 up, 2 down); PMID 28244611
- UTRN (utrophin): ExTRI2, TRRUST (0 up, 4 down); PMID 17507653
- GH1 (growth hormone 1): NTNU Curated; PMID 9822660
- ETS2 (ETS proto-oncogene 2, transcription factor): ExTRI2, TRRUST, DoRothEA_A (0 up, 3 down); PMID 7588608
- GATA2 (GATA binding protein 2): ExTRI2, NTNU Curated; PMID 8972903

Targets with no sign in the literature, given a negative sign by the database's default rules (2):
- ERF (ETS2 repressor factor): NTNU Curated; PMID 17525531
- NANOG (Nanog homeobox): ExTRI2; PMID 34597136
